Organism: Homo sapiens
Source: TCDB, family

Members (14):
1. CACNG1, CACNG2, CACNG3, CACNG4, CACNG6, CACNG7, CACNG8, CLDND1, GSG1, GSG1L, PERP, TMEM178A, TMEM202, TMEM47

Category: Ca+ Channel Auxiliary Subunit γ1-γ8 (CCAγ)